An enzyme class
Reactions measured:
- S-Adenosyl-L-methionine + trans-Aconitate <-> S-Adenosyl-L-homocysteine + (E)-3-(Methoxycarbonyl)pent-2-enedioate
- S-Adenosyl-L-methionine + cis-Aconitate <-> Unknown + S-Adenosyl-L-homocysteine
- S-Adenosyl-L-methionine + Itaconate <-> Unknown + S-Adenosyl-L-homocysteine
- S-Adenosyl-L-methionine + D-threo-Isocitrate <-> Unknown + S-Adenosyl-L-homocysteine
- S-Adenosyl-L-methionine + Isocitrate <-> Unknown + S-Adenosyl-L-homocysteine
- S-Adenosyl-L-methionine + Citrate <-> Unknown + S-Adenosyl-L-homocysteine
- S-Adenosyl-L-methionine + Methylsuccinate <-> Unknown + S-Adenosyl-L-homocysteine
- S-Adenosyl-L-methionine + Succinate <-> Unknown + S-Adenosyl-L-homocysteine
- S-Adenosyl-L-methionine + Tricarballylate <-> Unknown + S-Adenosyl-L-homocysteine
- S-Adenosyl-L-methionine + L-Malate <-> Unknown + S-Adenosyl-L-homocysteine

EC 2.1.1.144, trans-aconitate 2-methyltransferase (SABIO-RK enzyme)
Other names: S-adenosyl-L-methionine:(E)-prop-1-ene-1,2,3-tricarboxylate 2'-O-methyltransferase
Class: Transferases > Transferring one-carbon groups > Methyltransferases